EC 4.2.1.92: hydroperoxide dehydratase (BRENDA) (part 3 of 4)
Reaction: (9Z,11E,15Z)-(13S)-hydroperoxyoctadeca-9,11,15-trienoate = (9Z,15Z)-(13S)-12,13-epoxyoctadeca-9,11,15-trienoate + H2O

Protein in Aspergillus terreus: ATEG_02036 (Q0CW98) (gene ATEG_02036; gene ATEG_02036) [Hoffmann 2013a]
Natural substrates and products in Aspergillus terreus: (9R,10E,12Z)-9-hydroperoxy-10,12-octadecadienoic acid -> (9R,10)-10-epoxy-(10Z,12Z)-octadecadienoic acid (product: an unstable allene oxide) [Hoffmann 2013a]
Substrates and products in Aspergillus terreus: Asn964 may facilitate homolytic cleavage of the dioxygen bond of (9R)-hydroperoxy-10(E),12(Z)-octadecadienoic acid with formation of compound II. No activity with 18:2n-6 [Hoffmann 2013a]
Cofactors in Aspergillus terreus: cytochrome (P450 6003B) [Hoffmann 2013a]
Function in Aspergillus terreus: evolution (the fungal allene oxide synthases belongs to the CYP74 family) [Hoffmann 2013a]
Localisation in Aspergillus terreus: membrane [Hoffmann 2013a]
Source tissue in Aspergillus terreus: mycelium [Hoffmann 2013a]
Variants in Aspergillus terreus: C1073S (site-directed mutagenesis, the substitution in the P450 domain abolishes allene oxide synthase activity) [Hoffmann 2013a]; N964D (site-directed mutagenesis, the mutation markedly reduces allene oxide synthase activity) [Hoffmann 2013a]; N964V (site-directed mutagenesis, the mutation markedly reduces allene oxide synthase activity) [Hoffmann 2013a]
Molecular weight in Aspergillus terreus: 133000 Da (recombinant C-terminally His6-tagged, V5-tagged enzyme) [Hoffmann 2013a]
Cloning in Aspergillus terreus: gene ATEG_02036, sequence comparisons with other enzymes, cloning and functional expression of the enzyme with V5 epitope and His6-tag from plasmid pIZ/V5-His in Spodoptera frugiperda Sf9 cells and in Escherichia coli [Hoffmann 2013a]
Names used in Aspergillus terreus: 9R-DOX-AOS [Hoffmann 2013a]; allene oxide synthase [Hoffmann 2013a]; AOS [Hoffmann 2013a]; KC525886 [Hoffmann 2013a]

Protein in Amaranthus tricolor: collected from a pollution-free agricultural product base in Wuxi, China [Liu 2015]
Natural substrates and products in Amaranthus tricolor: (9Z,11E,13S)-13-hydroperoxy-9,11-octadecadienoic acid -> hexanal + 12-oxo-9-dodecenoic acid [Liu 2015]; (9Z,11E,13S,15Z)-13-hydroperoxy-9,11,15-octadecatrienoic acid -> (Z)-3-hexenal + 12-oxo-9-dodecenoic acid [Liu 2015]
Inhibitors (-) in Amaranthus tricolor: (9Z,11E,13S)-13-hydroperoxy-9,11-octadecadienoic acid (irreversible substrate inhibition) [Liu 2015]; hexanal (irreversible product inhibition, hexanal efficiently and specifically binds to the sulfhydryl groups in the active site of the enzyme through conjugate addition, hexanal seems to form a schiff base with the surface amino groups of the zymoprotein) [Liu 2015]; HPL may display a suicidal behavior, being irreversibly inhibited by its own substrate during the catalytic reaction. HPL activity is also irreversibly inhibited by its catalytic products [Liu 2015]
Localisation in Amaranthus tricolor: membrane (membrane-bound) [Liu 2015]
Variants in Amaranthus tricolor: enzyme immobilization for hexanal synthesis using partially purified enzyme and hydrogel particles from chitosan and kappa-carrageenan with glutaraldehyde-activated 1,6-hexamethylenediamine spacer arms (HMDA-CCH particles), the enzyme is bound with carbodiimide coupling, method optimization and evaluation, overview. Optimum reaction conditions include a (9Z,11E)-13-hydroperoxy-9,11-octadecadienoic acid (13-HPOD) concentration of 43.54 mM and a residence time of 60.99 min. The maximum hexanal concentration is 3.56 g/l when 16 U of immobilized HPL are used. The stability of immobilized HPL is significantly improved in the packed-bed reactor evidenced by the slowed enzyme inactivation and prolonged operation time. Productivity in the packed-bed reactor is 5.35 mg/U, highly increased activity compared to the batch stirred reactor [Liu 2015]
pH optimum in Amaranthus tricolor: 6.5 (immobilized enzyme) [Liu 2015]; 7.5 (free enzyme) [Liu 2015]
Temperature optimum in Amaranthus tricolor: 30 °C (free enzyme) [Liu 2015]; 35 °C (immobilized enzyme) [Liu 2015]
Stability in Amaranthus tricolor: instability of free HPL compared to immobilized enzyme [Liu 2015]
Purification in Amaranthus tricolor: native enzyme partially from leaves by ammonium sulfate fractionation [Liu 2015]
Application in Amaranthus tricolor: synthesis (enzymatic synthesis of volatile C6 aldehydes (hexanal, 2(E)-hexenal and 3(Z)-hexenal) using lipoxygenase (LOX) and hydroperoxide lyase (HPL) as biocatalysts. C6 aldehydes are widely used in perfume and food industry, because they are important contributors to the distinctive scent of fresh fruits and vegetables) [Liu 2015]
Names used in Amaranthus tricolor: hydroperoxide lyase [Liu 2015]

Protein in Solanum lycopersicum: studied in [Brash 2009]; hpl (Q9XGI8) [Li 2018]
Natural substrates and products in Solanum lycopersicum: (9Z,11E,13S)-13-hydroperoxy-9,11-octadecadienoic acid -> hexanal + 12-oxo-9-dodecenoic acid [Li 2018]; (9Z,11E,13S,15Z)-13-hydroperoxy-9,11,15-octadecatrienoic acid -> (Z)-3-hexenal + 12-oxo-9-dodecenoic acid [Li 2018]
Substrates and products in Solanum lycopersicum: analysis of hexanal, (Z)-3-hexenal, (E)-2-hexenal, and (Z)-3-hexen-1-ol levels by gas chromatography [Li 2018]
Function in Solanum lycopersicum: physiological function (plays a role in jasmonate biosynthesis) [Brash 2009]; malfunction (silencing HPL in wild-type Solanum lycopersicum increases potato aphid (Macrosiphum euphorbiae) host preference and reproduction on 5-week-old plants but has no influence on 3-week-old plants. Silencing HPL in spr2 mutants does not compromise this aphid resistance. Moreover, a mutation in the FAD7 gene in Arabidopsis thaliana also confers resistance to the green peach aphid (Myzus persicae) in a genetic background that carries a null mutation in HPL) [Li 2018]; metabolism (enzyme HPL is important in the biochemical pathway for synthesis of C6 volatiles in Solanum lycopersicum, pathway overview) [Li 2018]; physiological function (the HPL pathway can influence direct defenses against insects, volatiles (E)-2-hexenal, hexanol, (E)-2-hexenol, and (Z)-3-hexenol reduce aphid fecundity. HPL contributes to certain forms of aphid resistance in tomato, but that the effects of fatty acid desaturase 7 (FAD7) on aphids in tomato and Arabidopsis are distinct from and independent of HPL. Disrupted function of FAD7, confers resistance to the potato aphid (Macrosiphum euphorbiae) and modifies the plant's C6 volatile profiles in Solanum lycopersicum. Moreover, a mutation in the FAD7 gene in Arabidopsis thaliana also confers resistance to the green peach aphid (Myzus persicae) in a genetic background that carries a null mutation in HPL) [Li 2018]
Expression in Solanum lycopersicum: construction of enzyme-silenced HPL-RNAi plants [Li 2018]
Cloning in Solanum lycopersicum: semiquantitative RT-PCR HPL expression analysis [Li 2018]
Names used in Solanum lycopersicum: allene oxide synthase [Brash 2009]; AOS [Brash 2009]; CYP74c [Brash 2009]; hydroperoxide lyase [Li 2018]

Protein in Psidium guajava: gene 13-hpl [Bruehlmann 2013]
Substrates and products in Psidium guajava: 13-hydroperoxy-9,11,15-octadecatrienoic acid -> ? [Bruehlmann 2013]; 13-hydroperoxy-9,11-octadecadienoic acid -> ? [Bruehlmann 2013]; in case of hydroperoxide lyases the homolytic isomerization of fatty acid hydroperoxides leads to a short-lived hemiacetal, which spontaneously disintegrates into (Z)-3-hexenal and (9Z)-12-oxo-9-dodecenoic acid [Bruehlmann 2013]
Cofactors in Psidium guajava: cytochrome P450 (heme containing) [Bruehlmann 2013]
Metals and ions in Psidium guajava: Fe2+ (heme enzyme) [Bruehlmann 2013]
Inhibitors (-) in Psidium guajava: mechanism based suicide inactivation is a common feature of hydroperoxide lyases and many other enzymes of the P450 family [Bruehlmann 2013]
Function in Psidium guajava: evolution (allene oxide synthases, like hydroperoxide lyases and divinyl ether synthases belong to the CYP74 family of cytochrome P450 enzymes. These enzymes rearrange fatty acid hydroperoxides differently, sharing an epoxyallylic radical as a common intermediate) [Bruehlmann 2013]
Variants in Psidium guajava: gene 13-hpl is used for random mutagenesis via gene shuffling using template based recombination of restriction fragments and in vitro ligations (L-shuffling) with DNA sequences from melon, Nicotiana attenuata (GenBank accession No. AJ414400), Citrus sinensis (GenBank accession No. AY242385), and Malus domestica and a guava hpl gene containing the 5'DELTA93 bp deletion. Mutant sequence analysis, overview. The mutant variants show highly increased trunover as well as reduced mechanism based suicide inactivation compared to the wild-type [Bruehlmann 2013]
pH optimum in Psidium guajava: 7.6 (assay at) [Bruehlmann 2013]
Temperature optimum in Psidium guajava: 20 °C (assay at) [Bruehlmann 2013]
Cloning in Psidium guajava: gene 13-hpl, sequence comparisons, functional expression in Escherichia coli partly in inculsion bodies, fusion of the maltose binding protein malE to the 5'-truncated 13-hpl gene improves functional expression to some extent [Bruehlmann 2013]
Names used in Psidium guajava: 13-HPL [Bruehlmann 2013]; 13-hydroperoxide lyase [Bruehlmann 2013]; CYP74B [Bruehlmann 2013]

Protein in Fusarium graminearum: FGRAMPH1_01T05341 (I1REW2) (i.e. Gibberella zeae) [Teder 2017]
Natural substrates and products in Fusarium graminearum: (13S)-hydroperoxy-(9Z,11E)-octadecadienoic acid -> (12,13S)-oxido-(9Z,11)-octadecadienoic acid + H2O [Teder 2017]
Substrates and products in Fusarium graminearum: mechanism of formation of fatty acid diepoxy ketone, overview. No reaction with 9R- and 9S-hydroperoxy-9,11-octadecadienoates. Peroxidase assay monitoring the oxidation of 2,2'-azino-bis(3-ethylbenzothiazoline)-6-sulphonic acid (ABTS), enzyme Fg-cat exhibits robust activity (kcat 550 s/1) using the 13S-hydroperoxy-C18 fatty acids as the oxidizing co-substrate [Teder 2017]
Cofactors in Fusarium graminearum: heme [Teder 2017]
Inhibitors (-) in Fusarium graminearum: (13S)-hydroperoxyoctadecadienoic acid (Fg-cat is inactivated in the course of the transformation of 13S-hydroperoxyoctadecadienoic acid and reaction is reinitiated by further addition of enzyme, product inhibition) [Teder 2017]
Function in Fusarium graminearum: the enzyme has the distal heme signature sequence of Thr-His [Teder 2017]
pH optimum in Fusarium graminearum: 7.5 (assay at) [Teder 2017]
Temperature optimum in Fusarium graminearum: 37 °C (assay at) [Teder 2017]
Cloning in Fusarium graminearum: gene FG02216.1, transient transfection in HeLa cells using VTF-7, a recombinant vaccinia virus containing the T7 RNA polymerase gene, recombinant expression of His-tagged enzyme in Escherichia coli strain BL21(DE3) [Teder 2017]
Names used in Fusarium graminearum: 13S-hydroperoxide-dependent peroxidase [Teder 2017]; fatty acid hydroperoxide-metabolizing enzyme [Teder 2017]; Fg-cat [Teder 2017]; FG02216.1 [Teder 2017]; FGSG_02217 [Teder 2017]; LOX [Teder 2017]

Protein in Mentha spicata: studied in [Gargouri 2004]
Natural substrates and products in Mentha spicata: (9Z,11E,13S)-13-hydroperoxy-9,11-octadecadienoic acid -> hexanal + 12-oxo-9-dodecenoic acid [Gargouri 2004]; (9Z,11E,13S,15Z)-13-hydroperoxy-9,11,15-octadecatrienoic acid -> (Z)-3-hexenal + 12-oxo-9-dodecenoic acid [Gargouri 2004]; the enzyme cleaves 13(S)-hydroperoxy-C18 fatty acids into C6-aldehyde and C12-oxo-acid [Gargouri 2004]
Substrates and products in Mentha spicata: the enzyme cleaves 13(S)-hydroperoxy-C18 fatty acids into C6-aldehyde and C12-oxo-acid. GC-MS product analysis [Gargouri 2004]
Localisation in Mentha spicata: chloroplast membrane (membrane-bound) [Gargouri 2004]
Source tissue in Mentha spicata: leaf [Gargouri 2004]; stem (upper parts) [Gargouri 2004]
pH optimum in Mentha spicata: 7 [Gargouri 2004]
Temperature optimum in Mentha spicata: 15 °C [Gargouri 2004]
Purification in Mentha spicata: solubilization of the enzyme from plant leaves by 1% Tween-20 [Gargouri 2004]
Names used in Mentha spicata: 13-hydroperoxide-lyase [Gargouri 2004]; HPL [Gargouri 2004]; HPLS [Gargouri 2004]; hydroperoxide lyase [Gargouri 2004]

Protein in Linum usitatissimum: flax [Feng 1981]; seed [Brash 2009]; studied in [Toporkova 2013]
Substrates and products in Linum usitatissimum: 13-hydroperoxylinolenic acid -> 12-oxo-cis-10,15-phytodienoic acid + (12Z,15Z)-9-hydroxy-10-oxooctadeca-12,15-dienoic acid + H2O (product: the latter is a minor product of approximately 5%) [Feng 1981]; 9-hydroperoxylinolenic acid -> 13-hydroxy-10-oxo-cis-15-trans-11-octadecadienoic acid + H2O [Feng 1981]; CYP74 enzymes use their fatty acid hydroperoxide substrate to activate the enzyme and substrate in one and the same step [Brash 2009]; (9S,10E,12Z)-9-hydroperoxy-10,12-octadecadienoic acid -> ? (the divinyl ether synthase enzyme mutant E292G shows allene oxide synthase activity, producing the typical allene oxide synthase product alpha-ketol and 12-oxo-10,15-phytodienoic acid, and lacks divinyl ether synthase activity in contrast to the wild-type divinyl ether synthase CYP74B16) [Toporkova 2013]; (9Z,11E,13S,15Z)-13-hydroperoxy-9,11,15-octadecatrienoic acid -> ? (the divinyl ether synthase enzyme mutant E292G shows allene oxide synthase activity, producing the typical allene oxide synthase product alpha-ketol and 12-oxo-10,15-phytodienoic acid, and lacks divinyl ether synthase activity in contrast to the wild-type divinyl ether synthase CYP74B16) [Toporkova 2013]
Function in Linum usitatissimum: physiological function (is a cytochrome P450) [Brash 2009]
Source tissue in Linum usitatissimum: seed [Feng 1981, Brash 2009]
Variants in Linum usitatissimum: E292G (site-directed mutagenesis, the divinyl ether synthase enzyme mutant E292G shows allene oxide synthase activity, producing the typical allene oxide synthase product alpha-ketol and 12-oxo-10,15-phytodienoic acid, and lacks divinyl ether synthase activity in contrast to the wild-type divinyl ether synthase CYP74B16) [Toporkova 2013]
Names used in Linum usitatissimum: allene oxide synthase [Brash 2009, Toporkova 2013]; AOS [Brash 2009, Toporkova 2013]; CYP74 [Brash 2009]

Protein in Solanum melongena: eggplant [Grossman 1983]
Natural substrates and products in Solanum melongena: (13S)-hydroperoxy-(9Z,11E)-octadecadienoic acid -> (12,13S)-oxido-(9Z,11)-octadecadienoic acid + H2O [Grossman 1983]
Substrates and products in Solanum melongena: (13S)-hydroperoxy-(9Z,11E)-octadecadienoic acid -> (12S,13S)-oxido-(9Z,11)-octadecadienoic acid + H2O (product: products are: 13-hydroxy-12-oxo-cis-9-octadecenoic acid + small amounts of the gamma ketol) [Grossman 1983]; (9S)-hydroperoxy-(10E,12Z)-octadecadienoic acid -> 10-oxo-(9R)-hydroxy-cis-12-octadecadienoic acid + H2O [Grossman 1983]; linoleate hydroperoxide + H2O -> 9,12,13-trihydroxy-trans-10-octadecenoic acid + 9,10,13-trihydroxy-trans-11-octadecenoic acid [Grossman 1983]
Inhibitors (-) in Solanum melongena: Cu2+ (CuCl2) [Grossman 1983]; N-bromosuccinimide [Grossman 1983]; nordihydroguaiaretic acid [Grossman 1983]
KM in Solanum melongena: 0.024 mM for linoleate hydroperoxide [Grossman 1983]
Source tissue in Solanum melongena: fruit [Grossman 1983]
Subunits in Solanum melongena: x * 293000, SDS-PAGE [Grossman 1983]
Molecular weight in Solanum melongena: 293000 Da (x * 293000, SDS-PAGE) [Grossman 1983]
pH optimum in Solanum melongena: 6.5 [Grossman 1983]
pH range in Solanum melongena: 5-7.8 (about 20% of maximum activity at pH 5 and pH 7.8) [Grossman 1983]

Protein in Physcomitrium patens: A9S014, LOC112284722 (A9SNA2) [Bandara 2009]
Substrates and products in Physcomitrium patens: (13S)-hydroperoxy-(9Z,11Z,15Z)-octadecatrienoic acid -> (12,13S)-epoxy-(9Z,11Z,15Z)-octadecatrienoic acid + H2O (by AOS1) [Bandara 2009]
KM in Physcomitrium patens: 0.0593 mM for (13S)-hydroperoxy-(9Z,11Z,15Z)-octadecatrienoic acid (with 0.0001 mg purified AOS1, in 1 mL of buffer containing 50 mM sodium phosphate, pH 6.0) [Bandara 2009]
Function in Physcomitrium patens: metabolism (AOS is involved in jasmonic acid biosynthesis. AOS1 operates acid biosynthesis predominantly) [Bandara 2009]; physiological function (expressed AOS2 protein is not obtained in soluble form) [Bandara 2009]
Expression in Physcomitrium patens: up-regulated (expression of AOS1 is higher than that of AOS2) [Bandara 2009]
Molecular weight in Physcomitrium patens: 53500 Da (sequence analysis) [Bandara 2009]
pH optimum in Physcomitrium patens: 6 (AOS1) [Bandara 2009]
Cloning in Physcomitrium patens: AOS2 cloned and overexpressed in Escherichia coli [Bandara 2009]; whole ORF of AOS1 amplified and ligated into cloning vector pBluescript SK II(+), sequenced and ligated int vector pET23a and overexpressed in Escherichia coli BL21 [Bandara 2009]
Purification in Physcomitrium patens: AOS1 purified on Ni-NTA resin [Bandara 2009]
Names used in Physcomitrium patens: allene oxide synthase [Bandara 2009]; AOS1 [Bandara 2009]; AOS2 [Bandara 2009]

Protein in Cenchrus americanus: susceptible and resistant pearl millet cultivars to Sclerospora graminicola infection, IP18292, ICMP451-P6, ICMR-01004, IP18293, H77/833-2, 700651, P310-17, 7042S, 843B and 852B, gene PgAOS1 [Hosur Gnanaprakash 2013]
Substrates and products in Cenchrus americanus: (13S,9Z,11E,15Z)-13-hydroperoxy-9,11,15-octadecatrienoic acid -> ? (is converted to an allene oxide) [Hosur Gnanaprakash 2013]
Function in Cenchrus americanus: evolution (phylogenetic relationship of pearl millet PgAOS1 and other known allene oxide synthases, overview) [Hosur Gnanaprakash 2013]; metabolism (allene oxide synthase is an intermediary enzyme in the octadecanoid pathway involved in conversion of (13S,9Z,11E,15Z)-13-hydroperoxy-9,11,15-octadecatrienoic acid to allene oxid) [Hosur Gnanaprakash 2013]; physiological function (the enzyme plays an important role in regulation of allene oxide synthase level and activity in pearl millet upon Sclerospora graminicola infection) [Hosur Gnanaprakash 2013]
Expression in Cenchrus americanus: up-regulated (induction of allene oxide synthase activity in both susceptible and resistant pearl millet cultivars during Sclerospora graminicola infection with higher induction observed in the resistant cultivar) [Hosur Gnanaprakash 2013]
Source tissue in Cenchrus americanus: plant epidermis (maximum enzyme abundance in vascular as well as in the epidermal regions) [Hosur Gnanaprakash 2013]; plant vascular cell (maximum enzyme abundance in vascular as well as in the epidermal regions) [Hosur Gnanaprakash 2013]; seedling [Hosur Gnanaprakash 2013]
pH optimum in Cenchrus americanus: 7 (assay at) [Hosur Gnanaprakash 2013]
Temperature optimum in Cenchrus americanus: 25 °C (assay at) [Hosur Gnanaprakash 2013]
Cloning in Cenchrus americanus: gene PgAOS1, phylogenetic analysis, quantitative enzyme expression analysis in different cultivars with and without infection by Sclerospora graminicola [Hosur Gnanaprakash 2013]
Names used in Cenchrus americanus: allene oxide synthase [Hosur Gnanaprakash 2013]; AOS [Hosur Gnanaprakash 2013]

Protein in Mentha pulegium: studied in [Gargouri 2004]
Natural substrates and products in Mentha pulegium: (9Z,11E,13S)-13-hydroperoxy-9,11-octadecadienoic acid -> hexanal + 12-oxo-9-dodecenoic acid [Gargouri 2004]; (9Z,11E,13S,15Z)-13-hydroperoxy-9,11,15-octadecatrienoic acid -> (Z)-3-hexenal + 12-oxo-9-dodecenoic acid [Gargouri 2004]; the enzyme cleaves 13(S)-hydroperoxy-C18 fatty acids into C6-aldehyde and C12-oxo-acid [Gargouri 2004]
Substrates and products in Mentha pulegium: the enzyme cleaves 13(S)-hydroperoxy-C18 fatty acids into C6-aldehyde and C12-oxo-acid. GC-MS product analysis [Gargouri 2004]
Localisation in Mentha pulegium: chloroplast membrane (membrane-bound) [Gargouri 2004]
Source tissue in Mentha pulegium: leaf [Gargouri 2004]; stem (upper parts) [Gargouri 2004]
Purification in Mentha pulegium: solubilization of the enzyme from plant leaves by 1% Tween-20 [Gargouri 2004]
Names used in Mentha pulegium: 13-hydroperoxide-lyase [Gargouri 2004]; HPL [Gargouri 2004]; HPLS [Gargouri 2004]; hydroperoxide lyase [Gargouri 2004]

Protein in Spinacia oleracea: studied in [Savchenko 2017]
Natural substrates and products in Spinacia oleracea: (9Z,11E,13S,15Z)-13-hydroperoxy-9,11,15-octadecatrienoic acid -> (Z)-3-hexenal + 12-oxo-9-dodecenoic acid [Savchenko 2017]
Function in Spinacia oleracea: metabolism (allene oxide synthase (AOS) and 13-hydroperoxide lyase (HPL) pathways, are best recognized as producers of defense compounds against biotic challenges, role of these two oxylipin branches in plant tolerance to the abiotic stress, namely excessive light, overview. Allen oxide synthase (AOS) and hydroperoxide lyase (HPL), the two enzymes functional in parallel branches of oxylipin pathway, compete for the common substrate hydroperoxide of linolenic acid (i.e. 13-hydroperoxy-(9Z,11E,15Z)-octadecatrienoic acid)) [Savchenko 2017]; exogenously applied oxylipins (free linolenic acid (LA) and linolenic acid hydroperoxide (13-HPOT), AOS branch metabolites: 12-OPDA and methyl derivative of jasmonic acid (Me-JA), and HPL-branch metabolites: trans-2-hexenal, cis-3-hexenol, cis-3-hexenyl acetate, and traumatic acid (TA)) alter photochemical activity of isolated thylakoid membranes, overview. Cis-3-hexenal is excluded from the analysis [Savchenko 2017]; physiological function (role for the hydroperoxide lyase branch of the oxylipin biosynthesis pathway in protecting the photosynthetic apparatus under high light conditions potentially exerted through tight regulation of free linolenic acid and 13-hydroperoxy linolenic acid levels, as well as competition with production of metabolites by the allene oxide synthase (AOS)-branch of the oxylipin pathway) [Savchenko 2017]
Localisation in Spinacia oleracea: thylakoid membrane [Savchenko 2017]
Source tissue in Spinacia oleracea: leaf [Savchenko 2017]
pH optimum in Spinacia oleracea: 7.5 (assay at) [Savchenko 2017]
Temperature optimum in Spinacia oleracea: 25 °C (assay at) [Savchenko 2017]
Purification in Spinacia oleracea: partially, isolation of thylakoid membranes [Savchenko 2017]
Names used in Spinacia oleracea: 13-hydroperoxide lyase [Savchenko 2017]; HPL [Savchenko 2017]; hydroperoxide lyase [Savchenko 2017]

Protein in Citrullus lanatus: var. lanatus, gene HPLCl [Buchhaupt 2012]
Natural substrates and products in Citrullus lanatus: 13-hydroperoxylinoleic acid -> (Z)-3-hexanal + 12-oxododecenoic acid [Buchhaupt 2012]; alpha-linolenic acid -> (E,Z)-3,6-nonadienal + 9-oxononanoic acid (cleavage of 9-hydroperoxy fatty acid) [Buchhaupt 2012]; linoleic acid -> (Z)-3-nonenal + 9-oxononanoic acid (cleavage of 9-hydroperoxy fatty acid) [Buchhaupt 2012]; cleavage of 9-hydroperoxy fatty acids or 13-hydroperoxy fatty acids by a hydroperoxide lyase results in formation of aldehydes (Z)-3-nonenal/(E,Z)-3,6-nonadienal or (Z)-3-hexanal, and omega-oxo fatty acid 9-oxo-nonanoic acid or 12-oxo-dodecenoic acid, respectively [Buchhaupt 2012]
Function in Citrullus lanatus: physiological function (the enzyme is involved in synthesis of green note substances from linoleic acid and alpha-linolenic acid in the plant) [Buchhaupt 2012]
Variants in Citrullus lanatus: development of a yeast-based whole cell biocatalyst able to transform polyunsaturated fatty acids into green note aldehydes and alcohols, evaluation, overview [Buchhaupt 2012]
pH optimum in Citrullus lanatus: 6.8 [Buchhaupt 2012]
Temperature optimum in Citrullus lanatus: 25 °C (assay at) [Buchhaupt 2012]
Cloning in Citrullus lanatus: gene HPLCl, overexpression in Saccharomyces cerevisiae strain BY4743 isogenic [Buchhaupt 2012]
Names used in Citrullus lanatus: HPL [Buchhaupt 2012]; hydroperoxide lyase [Buchhaupt 2012]

Protein in Plexaura homomalla: studied in [Boeglin 2012]
Natural substrates and products in Plexaura homomalla: (8R)-hydroperoxyeicosatetraenoic acid -> ? (the substrate is converted to an unstable allene oxide product via the FeIV-OH intermediate, Compound II, the native enzyme shows a strong preference for its natural substrate) [Boeglin 2012]
Substrates and products in Plexaura homomalla: (8R)-hydroperoxyeicosatetraenoic acid -> ? (the substrate is converted to an unstable allene oxide product via the FeIV-OH intermediate, Compound II) [Boeglin 2012]; (8R)-hydroxyeicosatetraenoic acid -> (8R)-hydroxy-(9R,10R)-trans-epoxy-eicosa-(5Z,11Z,14Z)-trienoic acid (the native, unmodified enzyme shows no activity with (8R)-hydroxyeicosatetraenoic acid, but the oxidized enzyme epoxidizes the substrate analogue stereospecifically on the 9,10-double bond to form (8R)-hydroxy-(9R,10R)-trans-epoxy-eicosa-(5Z,11Z,14Z)-trienoic acid as the predominant product, via Compound I (FeV=O) intermediate; product: erythro and threo diastereomers of (8R)-hydroxy-9,10-trans-epoxy-eicosa-5Z,11Z,14Z-trienoate) [Boeglin 2012]; the native enzyme is completely unreactive with polyunsaturated fatty acids or their hydroxylated analogues. Mass spectrometric product analysis, overview [Boeglin 2012]
Cofactors in Plexaura homomalla: cytochrome P450 [Boeglin 2012]
Metals and ions in Plexaura homomalla: Fe2+ (heme ligand of the cytochrome P450 enzyme) [Boeglin 2012]
Function in Plexaura homomalla: metabolism (allene oxide synthase and its relationship to the catalytic cycle of cytochrome P450s, overview) [Boeglin 2012]
pH optimum in Plexaura homomalla: 7.5 (assay at) [Boeglin 2012]
Temperature optimum in Plexaura homomalla: 22 °C (assay at room temperature) [Boeglin 2012]
Names used in Plexaura homomalla: cAOS [Boeglin 2012]; catalase-related allene oxide synthase [Boeglin 2012]

Protein in Hordeum vulgare subsp. vulgare: studied in [Yabuuchi 1976]
Substrates and products in Hordeum vulgare subsp. vulgare: (9S)-hydroperoxy-(10E,12Z)-octadecadienoic acid -> 10-oxo-(9R)-hydroxy-cis-12-octadecadienoic acid + H2O (product: 9-hydroxy-10-oxo,cis-12-octadecenoic acid and 13-hydroxy-10-oxo-trans-11-octadecenoic acid in the ratio 2:1) [Yabuuchi 1976]
Inhibitors (-) in Hordeum vulgare subsp. vulgare: Cu2+ [Yabuuchi 1976]; Hg2+ [Yabuuchi 1976]
Source tissue in Hordeum vulgare subsp. vulgare: caryopsis (embryos, activity decreases during germination) [Yabuuchi 1976]
pH optimum in Hordeum vulgare subsp. vulgare: 6.8 [Yabuuchi 1976]
pH range in Hordeum vulgare subsp. vulgare: 5.5-9 (about 50% of maximum activity at pH 5.5 and pH 9.0) [Yabuuchi 1976]
Thermal stability in Hordeum vulgare subsp. vulgare: 20 °C (pH 7: 10% loss of activity after 20 h, pH 5: 60% loss of activity after 20 h) [Yabuuchi 1976]; 45 °C (pH 6, 60 min, 35% loss of activity) [Yabuuchi 1976]; 60 °C (pH 6, 60 min, complete loss of activity) [Yabuuchi 1976]
Purification in Hordeum vulgare subsp. vulgare: partial [Yabuuchi 1976]

Protein in Lonicera japonica: A1X873 (Japanese Honeysuckle) [Jiang 2009]
Source tissue in Lonicera japonica: alabastrum [Jiang 2009]; bud [Jiang 2009]; flower [Jiang 2009]; leaf [Jiang 2009]; root [Jiang 2009]; stem [Jiang 2009]
Molecular weight in Lonicera japonica: 59200 Da (calculated from amino acid sequence) [Jiang 2009]
pI in Lonicera japonica: 8.4 (calculated from amino acid sequence) [Jiang 2009]
Names used in Lonicera japonica: allene oxide synthase [Jiang 2009]; AOS [Jiang 2009]

Protein in Aspergillus clavatus: studied in [Jernerén 2010]
Natural substrates and products in Aspergillus clavatus: (8R)-hydroperoxylinoleic acid + H2O -> (5S,8R)-dihydroxylinoleic acid [Jernerén 2010]; (8R)-hydroperoxylinoleic acid + H2O -> (8R,11S)-dihydroxylinoleic acid [Jernerén 2010]; two hydroperoxide isomerases in Aspergillus clavatus acting on hydroperoxylinoleic acid: the 5,8-linoleate diol synthase exhibiting 5,8-hydroperoxide isomerase activity, and the 8, 11-linoleate diol synthase exhibiting 8,11-hydroperoxide isomerase activity, overview [Jernerén 2010]
Function in Aspergillus clavatus: evolution (phylogenetic analysis and sequence comparisons of 5,8-linoleate diol synthase, overview) [Jernerén 2010]; metabolism (the enzymes are involved in the biosynthesis of (8R,11S)-dihydroxylinoleic acid via isomerization of (8R)-hydroperoxylinoleic acid to (5S,8R)-dihydroxylinoleic acid and to (8R,11S)-dihydroxylinoleic acid by abstraction of the pro-S hydrogens at C-5 and C-11 of (8R)-hydroperoxylinoleic acid, respectively, followed by suprafacial oxygenation) [Jernerén 2010]
pH optimum in Aspergillus clavatus: 8 (assay at) [Jernerén 2010]
Temperature optimum in Aspergillus clavatus: 22 °C (assay at room temperature) [Jernerén 2010]
Names used in Aspergillus clavatus: 5,8-hydroperoxide isomerase [Jernerén 2010]; 8,11-hydroperoxide isomerase [Jernerén 2010]; hydroperoxide isomerase [Jernerén 2010]

References:
[Feng 1981] Feng, P.; Vick, B.A.; Zimmerman, D.C. Formation of gamma-ketols from 13- and 9-hydroxyperoxides of linoleic acid by flaxseed hydroperoxide isomerase (1981), Lipids, 16, 377-379.
[Grossman 1983] Grossman, S.; Bergman, M.; Sofer, Y. Purification and partial characterization of eggplant linoleate hydroperoxide isomerase (1983), Biochim. Biophys. Acta, 752, 65-72.
[Yabuuchi 1976] Yabuuchi, S.; Amaha, M. Partial purification and characterization of the linoleate hydroperoxide isomerase from grains of Hordeum distichum (1976), Phytochemistry, 15, 387-390.
[Jiang 2009] Jiang, K.; Pi, Y.; Hou, R.; Zeng, H.; Huang, Z.; Zhang, Z.; Sun, X.; Tang, K. Molecular cloning and expression profiling of the first specific jasmonate biosynthetic pathway gene allene oxide synthase from Lonicera japonica (2009), Mol. Biol. Rep., 36, 487-493.
[Bandara 2009] Bandara, P.K.; Takahashi, K.; Sato, M.; Matsuura, H.; Nabeta, K. Cloning and functional analysis of an allene oxide synthase in Physcomitrella patens (2009), Biosci. Biotechnol. Biochem., 73, 2356-2359.
[Brash 2009] Brash, A. Mechanistic aspects of CYP74 allene oxide synthases and related cytochrome P450 enzymes (2009), Phytochemistry, 70, 1522-1531.
[Jernerén 2010] Jernerén, F.; Garscha, U.; Hoffmann, I.; Hamberg, M.; Oliw, E.H. Reaction mechanism of 5,8-linoleate diol synthase, 10R-dioxygenase, and 8,11-hydroperoxide isomerase of Aspergillus clavatus (2010), Biochim. Biophys. Acta, 1801, 503-507.
[Buchhaupt 2012] Buchhaupt, M.; Guder, J.C.; Etschmann, M.M.; Schrader, J. Synthesis of green note aroma compounds by biotransformation of fatty acids using yeast cells coexpressing lipoxygenase and hydroperoxide lyase (2012), Appl. Microbiol. Biotechnol., 93, 159-168.
[Toporkova 2013] Toporkova, Y.Y.; Ermilova, V.S.; Gorina, S.S.; Mukhtarova, L.S.; Osipova, E.V.; Gogolev, Y.V.; Grechkin, A.N. Structure-function relationship in the CYP74 family: conversion of divinyl ether synthases into allene oxide synthases by site-directed mutagenesis (2013), FEBS Lett., 587, 2552-2558.
[Boeglin 2012] Boeglin, W.E.; Brash, A.R. Cytochrome P450-type hydroxylation and epoxidation in a tyrosine-liganded hemoprotein, catalase-related allene oxide synthase (2012), J. Biol. Chem., 287, 24139-24147.
[Hoffmann 2013a] Hoffmann, I.; Jerneren, F.; Oliw, E.H. Expression of fusion proteins of Aspergillus terreus reveals a novel allene oxide synthase (2013), J. Biol. Chem., 288, 11459-11469.
[Bruehlmann 2013] Bruehlmann, F.; Bosijokovic, B.; Ullmann, C.; Auffray, P.; Fourage, L.; Wahler, D. Directed evolution of a 13-hydroperoxide lyase (CYP74B) for improved process performance (2013), J. Biotechnol., 163, 339-345.
[Hosur Gnanaprakash 2013] Hosur Gnanaprakash, P.; Jogaiah, S.; Sreedhara, A.P.; Nagraj Prashanth, G.; Kini, R.K.; Shetty, S.H. Association between accumulation of allene oxide synthase activity and development of resistance against downy mildew disease of pearl millet (2013), Mol. Biol. Rep., 40, 6821-6829.
[Teder 2017] Teder, T.; Boeglin, W.E.; Schneider, C.; Brash, A.R. A fungal catalase reacts selectively with the 13S fatty acid hydroperoxide products of the adjacent lipoxygenase gene and exhibits 13S-hydroperoxide-dependent peroxidase activity (2017), Biochim. Biophys. Acta, 1862, 706-715 .
[Liu 2015] Liu, Q.; Hua, Y. Continuous synthesis of hexanal by immobilized hydroperoxide lyase in packed-bed reactor (2015), Bioprocess Biosyst. Eng., 38, 2439-2449 .
[Li 2018] Li, J.; Avila, C.A.; Tieman, D.M.; Klee, H.J.; Goggin, F.L. A Comparison of the effects of fatty acid desaturase and hydroperoxide lyase on plant-aphid interactions (2018), Int. J. Mol. Sci., 19, E1077 .
[Gargouri 2004] Gargouri, M.; Drouet, P.; Legoy, M.-D. Hydroperoxide-lyase activity in mint leaves volatile C6-aldehyde production from hydroperoxy-fatty acids (2004), J. Biotechnol., 111, 59-65 .
[Savchenko 2017] Savchenko, T.; Yanykin, D.; Khorobrykh, A.; Terentyev, V.; Klimov, V.; Dehesh, K. The hydroperoxide lyase branch of the oxylipin pathway protects against photoinhibition of photosynthesis (2017), Planta, 245, 1179-1192 .